Strategies for editing a signaling pathway
Genome editing: A perspective on the application of CRISPR/Cas9 to study human diseases (Review). Diana Raquel Rodríguez-Rodríguez, et al. Int J Mol Med. 2019 Apr;43(4):1559-1574. PMC6414166, F3

Strategies for editing a signaling pathway. (A) Signaling pathway where there is a mutation in the inhibitory gene that prevents the correct folding of encoded protein and therefore its function as an inhibitor. Indents B-E display different strategies that can be approached for preventing that inhibitory protein from being produced. (B) Knockout of the gene that codes for receptor, preventing it from acting on the pre-enzyme and from producing activator protein. (C) Knockout of the gene that codes for pre-enzyme, preventing it from acting on the pre-activator protein and from producing activator protein. (D) Knockout of the gene coding for pre-activator protein, preventing the enzyme acting on it from producing activator protein. (E) Mutation of the binding site of promoter so that the activator protein cannot bind. Indents F-I display different strategies that can be applied for the production of inhibitory protein. (F) Edition of a defective gene to restore production of an inhibitory protein to produce a functional inhibitory protein. (G) In the case that mutations in the inhibitor gene are difficult to repair, the pseudogene inhibitor is repaired to produce a functional inhibitory protein. (H) If a deleterious mutation is difficult to repair and causes the accumulation of a misfolded protein, the gene could be totally inactivated and the pseudogene can be reactivated to produce a functional protein. (I) Another strategy is the addition of the functional cDNA of the inhibitor gene in any of the genes or pseudogene stimulated by the activator protein. (J) Finally, mutation of the enhancer results in reduced production of inhibitory protein.
